A KEGG ortholog group

Name of this ortholog: tetratricopeptide repeat protein 9
KEGG ortholog K24930
Symbol: TTC9

Genes in model organisms:
Homo sapiens (human): TTC9B, TTC9, TTC9C
Rattus norvegicus (rat): Ttc9c, Ttc9b, Ttc9
